Caption: The pathway of ketone synthesis. When acetyl CoA production from β-oxidized fatty acids exceeds the capacity of the tricarboxylic acid cycle, the excess acetyl CoA can condense into ketones, a process that happens predominantly but not exclusively in the liver.
Paper: BRAIN FUEL METABOLISM, AGING AND ALZHEIMER’S DISEASE. SC Cunnane, et al. Nutrition. ;27(1):3-20. PMC3478067, F2
Pathway figure: The pathway of ketone synthesis
